SgaR2 regulon
Streptococcus mitis B6, RegPrecise 3

Biological process: Ascorbate utilization
Effector: SgaB2, ascorbate-specific PTS system, EIIB component; HPr, phosphocarrier protein
Regulator family: BglG
Regulator locus tag: smi_0108
Regulog: SgaR2 - Streptococcaceae
Regulator type: Transcription factor
Size: 5 genes in 1 operons
Method: comparative genomics reconstruction; positions are relative to the first gene's start codon

Regulated operons:
Operon sgaR2-sgaB2-sgaT2-tktN-tktC
  Site: ATATTGTGCTCAAATA at -69 (score 5.2)
  sgaR2 (smi_0108): Ascorbate utilization transcriptional regulator SgaR2, BglG family
  sgaB2 (smi_0109): Ascorbate-specific PTS system, EIIB component (EC 2.7.1.69)
  sgaT2 (smi_0110): Ascorbate-specific PTS, EIIC component
  tktN (smi_0111): Transketolase, N-terminal section (EC 2.2.1.1)
  tktC (smi_0112): Transketolase, C-terminal section (EC 2.2.1.1)
